Reaction: Phosphatidylethanolamine(16:0/18:3(6Z,9Z,12Z)) + H2O = 1-hexadecanoyl-sn-glycero-3-phosphoethanolamine + (6Z,9Z,12Z)-octadecatrienoate
Not balanced or not checked.

The same reaction in each source database:
- BiGG: H+ + Gamma-linolenic acid + 1-Acyl-sn-glycero-3-phosphoethanolamine (n-C16:0) = H2O H2O + Phosphatidylethanolamine(16:0/18:3(6Z,9Z,12Z))

Names: Phospholipase A2 (16:0/18:3(6Z,9Z,12Z)) (phosphatidylethanolamine)

Source identifiers: BiGG PLA2PE_PALM_GLNA_c
MetaNetX MNXR161012
